Participants:
- androst-5-ene-diol 3-sulfate [androstenediol 3-sulfate(1−)] (outside): CHEBI:190287; formula C19H29O5S, charge -1; SMILES C[C@]12CC[C@H]3[C@@H](CC=C4C[C@@H](OS(=O)(=O)[O-])CC[C@@]43C)[C@@H]1CC[C@@H]2O
- 2 x Na(+) [sodium(1+)] (outside): CHEBI:29101; formula Na, charge 1; SMILES [Na+]
- androst-5-ene-diol 3-sulfate [androstenediol 3-sulfate(1−)] (inside): CHEBI:190287; formula C19H29O5S, charge -1; SMILES C[C@]12CC[C@H]3[C@@H](CC=C4C[C@@H](OS(=O)(=O)[O-])CC[C@@]43C)[C@@H]1CC[C@@H]2O
- 2 x Na(+) [sodium(1+)] (inside): CHEBI:29101; formula Na, charge 1; SMILES [Na+]
Reaction SMILES (left to right): [H][C@@]12C/C=C3/C[C@@H](OS(=O)(=O)[O-])CC[C@]3(C)[C@@]1([H])CC[C@]1(C)[C@@H](O)CC[C@@]21[H].[Na+].[Na+]>>[H][C@@]12C/C=C3/C[C@@H](OS(=O)(=O)[O-])CC[C@]3(C)[C@@]1([H])CC[C@]1(C)[C@@H](O)CC[C@@]21[H].[Na+].[Na+]
Status: approved, transport across a membrane, chemically balanced.

Enzymes curated in Swiss-Prot (4 proteins, 4 organisms):
- Homo sapiens (Human): SLC10A6, Sodium-dependent organic anion transporter (Q3KNW5; experimental; PMID:23667501)
- Bos taurus (Bovine): SLC10A6, Sodium-dependent organic anion transporter (A6QP84; by similarity)
- Mus musculus (Mouse): Slc10a6, Sodium-dependent organic anion transporter (Q9CXB2; by similarity)
- Rattus norvegicus (Rat): Slc10a6, Sodium-dependent organic anion transporter (Q70EX6; by similarity)

Literature: PMID:23667501

These participants make up RHEA:71099: androst-5-ene-diol 3-sulfate(out) + 2 Na(+)(out) = androst-5-ene-diol 3-sulfate(in) + 2 Na(+)(in)
